Curated chemical-gene interactions, Comparative Toxicogenomics Database (part 5 of 37)
Organism: Rattus norvegicus

- Pex5, Pfdn1, Pfdn2, Pfdn5, Pfdn6, Pfkl, Pfn1, Pgam1, Pgam5, Pgap1, Pgap2, Pgap4, Pgf, Pgk1l1, Pgm1, Pgm2, Pgpep1, Pgrmc2, Pgs1, Phactr1, Phactr4, Phaf1, Phax, Phb1, Phb1l1, Phc2, Phf1, Phf10, Phf12, Phf13, Phf2, Phf20, Phf21a, Phf23, Phf3, Phf5a, Phip, Phpt1, Phrf1, Phtf1, Phyhd1, Pi4kb, Pias2, Pias4, Pierce2, Piezo1, Pigc, Pigf, Pigk, Pigl, Pigp, Pigq, Pigs, Pigt, Pigw, Pigz, Pik3c3, Pik3ip1, Pik3r1, Pik3r2, Pim3, Pink1, Pinlyp, Pip4k2c, Pip4p1, Pir, Pisd, Pithd1, Pitpnm1, Pkdcc, Pkib, Pkig, Pla1a, Pla2g12a, Pla2g15, Pla2g5, Pla2g6, Pla2g7, Plaa, Plaat1, Plaat3, Plac1, Plbd2, Plcd3, Pld3, Plekha3, Plekha4, Plekhb2, Plekhf1, Plekhh3, Plekho1, Plet1, Plin2, Plin3, Plk2, Plk3, Plk4, Plod1, Plod3, Plp2, Plpbp, Plpp3, Plpp5, Plpp6, Plpp7, Plrg1, Plxnb2, Plxnd1, Pmel, Pmm1, Pmpca, Pmpcb, Pms1, Pnisr, Pnkp, Pnn, Pnpo, Pnpt1, Pnrc2, Poc1a, Poc5, Pofut2, Poglut2, Pold4, Poldip2, Pole3, Polk, Poll, Polr1b, Rpa2, Polr1c, Polr1h, Polr2a, Polr2b, Polr2c, Polr2d, Polr2g, Polr2h, Polr2i, Polr2j, Polr2l, Polr3e, Polr3k, Pom121, Pomgnt1, Pomgnt2, Pomp, Pomt1, Pon2, Pop4, Pop5 (PMID 25181051)
- Porcn, Pot1b, Pou2af3, Ppa1, Ppa2, Ppan, Ppargc1b, Ppat, Ppcs, Ppdpf, Ppfibp1, Pphln1, Ppia, Ppid, Ppie, Ppil1, Ppil2, Ppil4, Ppip5k1, Ppm1a, Ppm1b, Ppm1d, Ppm1m, Ppm1n, Ppme1, Ppox, Ppp1ca, Ppp1cc, Ppp1r10, Ppp1r13b, Ppp1r13l, Ppp1r14b, Ppp1r15a, Ppp1r2, Ppp1r3b, Ppp1r3c, Ppp1r7, Ppp1r8, Ppp2cb, Ppp2r2a, Ppp2r2d, Ppp2r3a, Ppp2r3b, Ppp2r5a, Ppp2r5d, Ppp3cb, Ppp4c, Ppp4r2, Ppp6r3, Pprc1, Pptc7, Ppwd1, Pqbp1, Pradc1, Prcc, Prdm2, Prdx1, Prdx4, Prdx6, Prelid1, Prep, Prepl, Prickle3, Prim1, Prkaa2, Prkab1, Prkar1a, Prkcd, Prkcg, Prkch, Prkci, Prkcsh, Prkx, Prl6a1, Prlhr, Prmt1, Prmt2, Prmt5, Prmt9, Prorp, Prorsd1, Proser2, Prpf19, Prpf3, Prpf38a, Prpf38b, Prpf4, Prpf40b, Prpf4b, Prpf6, Prpf8, Prps1, Prps2, Prpsap2, Prr12, Prr13, Prr15, Prr3, Prrc1, Prrc2a, Prrg4, Prrx1, Prtfdc1, Psap, Psen2, Pskh1, Psma1, Psma2, Psma3, Psma4, Psma5, Psma6, Psma7, Psmb1, Psmb10, Psmb2, Psmb3, Psmb3l2, Psmb5, Psmb6, Psmb7, Psmb8, Psmb9, Psmc1, Psmc2, Psmc3, Psmc4, Psmc5, Psmc6, Psmd1, Psmd10, Psmd11, Psmd12, Psmd13, Psmd14, Psmd2, Psmd3, Psmd4, Psmd5, Psmd6, Psmd7, Psmd8, Psmd9, Psme1, Psme2, Psme3ip1, Psmf1, Psmg1, Psmg3, Psmg4 (PMID 25181051)
- Psph, Pspn, Psrc1, Pstk, Ptafr, Ptar1, Ptcd3, Ptdss2, Ptges, Ptges3, Ptges3l1, Ptgfrn, Ptk2, Ptp4a1, Ptp4a2, Ptpdc1, Ptpmt1, Ptpn12, Ptpn2, Ptpn21, Ptpn23, Ptprh, Ptprk, Ptrh2, Pttg1ip, Puf60, Pum2, Pura, Pus7, Pusl1, Pvr, Pxdc1, Pxylp1, Pycr1, Pycr2, Pycr3, Pygb, Pygl, Pygo2, Qars1, Qsox1, R3hcc1, R3hdm1, R3hdm4, Rab10, Rab11fip3, Rab12, Rab15, Rab18, Rab19, Rab1a, Rab20, Rab21, Rab24, Rab26, Rab29, Rab2a, Rab31, Rab32, Rab33a, Rab35, Rab3gap2, Rab3ip, Rab40b, Rab40c, Rab43, Rab5b, Rab5if, Rab7a, Rab8a, Rab8b, Rab9a, Rabac1, Rabep1, Rabep2, Rabgef1, Rabl6, Rac1, Rac2, Rack1, Rad1, Rrad, Rad17, Rad21, Rad23b, Rad52, Rad54l2, Rae1, Raf1, Rai14, Rala, Ralb, Ralgapa2, Ran, Ranbp10, Ranbp3, Ranbp6, Ranbp9, Rap1b, Rapgef2, Rara, Rarg, Rarres2, Rars1, Rars2, Rasa4, Rasd2, Rasl11b, Rasl2-9, Rassf7, Raver1, Rb1, Rbbp7, Rbbp7-ps1, Rbbp8, Rbck1, Rbfa, Rbis, Rbks, Rbm10, Rbm12, RBM12B2, Rbm14, Rbm17, Rbm18, Rbm22, Rbm25, Rbm28, Rbm34, Rbm39, Rbm4, Rbm42, Rbm43, Rbm48, Rbm4b, Rbm7, Rbm8a, Rbmx2, Rbmxl1, Rbp4, Rbpj, Rbpjl, Rbpms, Rbsn, Rbx1, Rc3h1, Rcan1, Rcbtb1, Rcc1l, Rce1, Rcn2 (PMID 25181051)
- Rcor1, Rdh14, Reg3a, Reg3g, Relch, Ren, Renbp, Rer1, Resf1, Resp18, Retsat, Rev1, Rev3l, Rex1bd, Rexo2, Rexo4, Rfc2, Rfc5, Rflnb, Rft1, Rftn1, Rfx1, Rfxank, RGD1559545, RGD1563049, RGD1564712, Rgl1, Rgl2, Rgl3, Rgn, Rgs10, Rgs12, Rgs20, Rgs4, Rhbdd3, Rhbdf1, Rhbdf2, Rhbdl1, Rhbdl2, Rheb, Rhebl1, Rhob, Rhoc, Rhod, Rhog, Rhot1, Rhot2, Ric8a, Rims3, Rin2, Ring1, Riok1, Riok2, Riox2, Ripk2, Ripor1, Rit1, Rmc1, Rmdn1, Rmdn3, Rmi1, Rnaseh1, Rnd1, Rnd3, Rnf10, Rnf11, Rnf111, Rnf113a1, Rnf114, Rnf115, Rnf121, Rnf122, Rnf135, Rnf138, RNF138RT1, Rnf139, Rnf14, Rnf145, Rnf146, Rnf150, Rnf185, Rnf19a, Rnf20, Rnf25, Rnf26, Rnf31, Rnf5, Rnf7, Rnf8, Rngtt, Rnh1, Rnmt, Rnpc3, Rnps1, Rogdi, Rorc, Rp9, Rpain, Rpap2, Rpap3, Rpf1, Rpf2, Rpl11, Rpl12, Rpl12l2, RPL12P2, Rpl13, Rpl13a, RPL13P12, RPL15P3, Rpl17, RPL17P18, Rpl17-ps9, Rpl18, Rpl18a, RPL18AP6, Rpl19, Rpl21, RPL21P119, RPL21P131, RPL21P53, RPL21-PS12, Rpl22, Rpl22l1, Rpl22l2, Rpl23, Rpl23al2, RPL23AP12, RPL23AP63, Rpl24, Rpl26, Rpl27, Rpl27a, RPL27AP6, Rpl27a-ps14, Rpl27l4, Rpl27-ps1, RPL28-PS3, Rpl29, Rpl29l1, RPL29P30, Rpl3, Rpl30, Rpl30l1, Rpl30-ps7, Rpl31, Rpl31l2, Rpl31l9, RPL31P63, Rpl31-ps12 (PMID 25181051)
- Rpl32, Rpl32l1, Rpl34, RPL34P34, Rpl35, Rpl35a, Rpl37, Rpl37al2, Rpl37l2, Rpl38, Rpl4, Rpl41, Rpl5, Rpl5-ps1, RPL6P19, Rpl7, Rpl7a, Rpl7a-ps10, Rpl7a-ps3, RPL7A-PS5, Rpl7a-ps8, Rpl7l1, Rpl8, Rpl9, Rpl9-ps3, Rplp0, Rplp0l1, Rplp1, Rplp1l2, RPLP1P4, Rplp2, Rpn1, Rpp14, Rpp21, Rpp25l, Rpp30, Rpp38, Rps10, Rps10l2, Rps10-ps1, Rps10-ps2, Rps10-ps22, Rps11, Rps12, Rps12l6, RPS12P4, RPS12P9, Rps13, Rps14, Rps15al1, Rps15-ps2, Rps17, Rps17l1, Rps18, RPS18P12, RPS18P5, Rps19, RPS19P3, Rps19-ps18, Rps2, Rps20, Rps20l1, Rps21, Rps24, Rps24-ps16, Rps25, Rps26, Rps26l1, RPS26P2, RPS26P31, Rps26-ps13, Rps27, Rps27a, Rps27a-ps5, Rps27l, Rps29, Rps2-ps36, Rps3, Rps3a, Rps3l1, Rps4x, RPS4Y1, Rps5, Rps6ka1, Rps6ka5, Rps6kb1, Rps6kc1, Rps7, Rps8, Rps9, Rpsa, Rpusd3, Rraga, Rragc, Rragd, Rras, Rras2, Rrbp1, Rrp7a, Rrp8, Rrp9, Rsad1, Rsad2, Rsbn1, RSC1A1, Rsf1, Rsl1d1, Rsph3, Rspry1, Rsrc2, Rsrp1, RT1-A, RT1-CE10, RT1-N2, RT1-S2, Rtca, Rtcb, Rtf2, Rtn1, Rtn3, Rtp4, Rtraf, Runx1, Runx1t1, Ruvbl1, Ruvbl2, Rwdd3, Rxylt1, Ryr2, S100a10, S100a11l2, S100a16, S100pbp, Sac3d1, Sacm1l, Sae1, Sall2, Samd4a, Samd4b, Samd8, Samd9, Samd9l, Samm50, Sap25, Sap30l, Sar1a, Sar1b, Saraf, Sarnp, Sat1 (PMID 25181051)
- Sav1, Sbds, Sbf1, Sbf2, Sbno2, Scaf1, Scaf11, Scaf8, Scai, Scamp1, Scamp3, Scamp4, Scand1, Scarb1, Sccpdh, Scd2, Scd4, Scfd1, Scnm1, Scnn1g, Scoc, Scp2, Scrn1, Scyl1, Scyl2, Sdad1, Sdc1, Sdc4, Sdcbp, Sdcbp2, Sdccag8, Sdf2, Sdf2l1, Sdf4, Sdha, Sdhaf2, Sdhaf4, Sdhb, Sdhc, Sdhd, Sec11a, Sec11c, Sec13, Sec16b, Sec22b, Sec23a, Sec23b, Sec23ip, Sec24c, Sec24d, Sec31a, Sec61b, Sec61g, Sec61g-ps8, Sec63, Secisbp2, Secisbp2l, Sel1l, Selenof, Selenoh, Selenok, Selenos, Sem1, Sema3b, Sema4a, Sema4b, Senp2, Senp6, Sephs2, Septin11, Septin2, Serbp1, Serf2, Sergef, Serhl2, Serinc1, Serinc2, Serinc3, Serpina5, Serpinb1b, Serpinb2, Serpine1, Serping1, Serpinh1, Sertad1, Sertad2, Sestd1, Setd3, Setd4, Setd5, Setd6, Setd7, Setl2, Sf1, Sf3a2, Sf3a3, Sf3b2, Sf3b3, Sf3b5, Sfmbt1, Sfpq, Sfswap, Sft2d1, Sfxn1, Sfxn4, Sgce, Sgms1, Sgpp1, Sgsm3, Sgta, Sh2b1, Sh2b3, Sh3bgrl3, Sh3bp4, Sh3glb1, Sh3tc2, Sharpin, Shbg, Shisa5, Shmt2, Shq1, Shroom1, Siah2, Sigirr, Sigmar1, Sike1, Sil1, Sin3a, Sipa1l1, Sipa1l2, Sirt2, Sirt3, Sirt5, Sirt6, Ska2, Skic2, Skic8, Slain1, Slain2, Slc11a2, Slc12a4, Slc13a2, Slc16a11, Slc16a3, Slc17a5, Slc17a9, Slc20a1, Slc23a2, Slc25a11, Slc25a13 (PMID 25181051)
- Slc25a14, Slc25a17, Slc25a20, Slc25a22, Slc25a25, Slc25a28, Slc25a3, Slc25a32, Slc25a33, Slc25a36l1, Slc25a38, Slc25a39, Slc25a4, Slc25a46, Slc26a11, Slc26a6, Slc27a2, Slc27a3, Slc27a6, Slc29a1, Slc2a5, Slc30a1, Slc30a5, Slc30a6, Slc33a1, Slc35a1, Slc35a3, Slc35a5, Slc35b2, Slc35b4, Slc35c1, Slc35e4, Slc35f2, Slc35f6, Slc35g1, Slc37a1, Slc37a4, Slc38a10, Slc38a2, Slc39a12, Slc39a13, Slc39a3, Slc39a7, Slc39a8, Slc3a2, Slc44a3, Slc45a1, Slc49a4, Slc4a11, Slc4a1ap, Slc4a4, Slc4a7, Slc50a1, Slc5a3, Slc5a6, Slc66a2, Slc6a8, Slc7a2, Slc7a6, Slc7a6os, Slc9a1, Slf1, Slirp, Slk, Smad1, Smad6, Smap1, Smarca5, Smarcb1, Smarcc1, Smarcd2, Smarcd3, Smc1a, Smc3, Smc5, Smchd1, Smdt1, Smg7, Smg8, Smim12, Smim14, Smim29, Smim3, Smim7, Smn1, Smndc1, Smpd2, Smpd4, Smpdl3a, Smpdl3b, Smpx, Smu1, Smurf1, Snai1, Snap23, Snap29, Snap47, Snapc1, Snapc3, Snd1, Snf8, Snip1, Snn, Snorc, Snrnp200, Snrnp25, Snrnp27, Snrpc, Snrpd1, Snrpd3, Snrpe, Snrpg, Snu13, Snupn, Snurf, Snx1, Snx10, Snx14, Snx18, Snx20, Snx25, Snx27, Snx3, Snx30, Snx5, Snx7, Snx8, Snx9, Soat1, Socs3, Socs5, Sod1, Sod2, Son, Sorbs3, Sort1, Sos2, Sowahc, Sox13, Sp1, Sp100, Sp110, Spa17, Spag5, Spag7, Spcs1, Spcs2, Spcs3, Specc1l, Spg21 (PMID 25181051)
- Spidr, Spin1, Spin4, Spink2, Spink6, Spint2, Spire1, Spns1, Spop, Sppl2a, Sppl2b, Spr, Spryd7, Spsb3, Sptbn2, Sptlc1, Sptssa, Sqle, Sra1, Src, Srebf2, Srek1ip1, Srfbp1, Srgap2, Srgn, Srp14, Srp19, Srp68, Srp72, Srp9, Srpk1, Srpk2, Srpk3, Srprb, Srr, Srrd, Srrm1, Srsf10, Srsf11, Srsf2, Srsf4, Srsf5, Srsf7, Srsf9, Ss18, Ssb, Ssbp1, Ssbp4, Ssh1, Ssr1, Ssr2, Ssr3, Ssr4, Ssrp1, Ssu72, St13, St14, St3gal1, St3gal2, St3gal4, St3gal6, St6galnac4, Stab2, Stac2, Stambp, Stambpl1, Stap2, Stard3, Stard3nl, Stard4, Stat2, Stat3, Stat5a, Stc2, Stim1, Sting1, Stk11ip, Stk16, Stk24, Stk25, Stk40, Stmn1, Stoml2, Strada, Stradb, Strap, Strbp, Strip1, Strn3, Strn4, Stt3a, Stx12, Stx1a, Stx5, Stx7, Stxbp3, Styx, Styxl1, Styxl2, Sub1, Sucla2, Suclg1, Suclg2, Sugp1, Sugt1, Sulf1, Sumf1, Sumo1, Sumo3, Suox, Supt4h1, Supt6h, Supv3l1, Surf1, Surf2, Surf4, Surf6, Svbp, Swap70, Syap1, Syce2, Syf2, Syncrip, Syne4, Syngr2, Syngr3, Synj1, Synj2bp, Sypl1, Sys1, Syt1, Sytl2, Syvn1, Szrd1, Tab2, Tada1, Taf11, Taf12, Taf13, Taf1c, Taf2, Taf6, Taf9, Taf9b, Tafazzin, Tagln2, Tamm41, Tanc1, Tango2, Tap1 (PMID 25181051)
- Tapbp, Tardbp, Tars1, Tars2, Tasp1, Tatdn2, Tbc1d10b, Tbc1d15, Tbc1d20, Tbc1d23, Tbcb, Tbce, Tbkbp1, Tbl3, Tbrg1, Tcea2, Tcerg1, Tcf15, Tcf25, Tcf4, Tcirg1, Tcof1, Tcp1, Tcp11l2, Tctn2, Tdg, Tdp2, Tdrd7, Tdrp, Tead3, Tec, Tecpr1, Tecrl2, Tent2, Tent4a, Tent4b, Tent5a, Tep1, Terf1, Tes, Tesc, Tet3, Tex261, Tex30, Tex36, Tfam, Tfap4, Tfb2m, Tfcp2, Tfdp1, Tfpi, Tfpt, Tfrc, Tgds, Tgfb1i1, Tgif1, Tgm2, Tgoln2, Thap11, Thap12, Thap2, Thap4, Them4, Thnsl2, Thoc3, Thoc5, Thumpd2, Thumpd3, Thyn1, Tia1, Tial1, Ticam1, Tifa, Timm10, Timm10b, Timm13, Timm17a, Timm29, Timm8a1, Timm8b, Timm9, Timp2, Tipin, Tjap1, Tjp2, Tk2, Tkt, Tlcd1, Tlcd3b, Tle3, Tlk2, Tll1, Tlnrd1, Tlr2, Tlr3, Tm2d2, Tm2d3, Tm4sf1, Tm7sf3, Tm9sf1, Tm9sf3, Tm9sf4, Tmbim1, Tmbim4, Tmbim6, Tmc4, Tmco4, Tmco6, Tmed10, Tmed2, Tmed3, Tmed4, Tmed5, Tmed7, Tmed9, Tmem101, Tmem106a, Tmem106b, Tmem108, Tmem109, Tmem11, Tmem115, Tmem126b, Tmem127, Tmem128, Tmem134, Tmem138, Tmem140, Tmem141, Tmem147, Tmem14a, Tmem14c, Tmem150c, Tmem161b, Tmem165, Tmem167b, Tmem168, Tmem17, Tmem176a, Tmem179b, Tmem183a, Tmem184c, Tmem19, Tmem192, Tmem209, Tmem214, Tmem216, Tmem219, Tmem220, Tmem222 (PMID 25181051)
- Tmem230, Tmem234, Tmem238, Tmem242, Tmem243, Tmem248, Tmem250, Tmem255b, Tmem256, Cdc50a, Tmem33, Tmem37, Tmem38b, Tmem39a, Tmem39b, Tmem41b, Tmem45a, Tmem50a, Tmem53, Tmem60, Tmem62, Tmem64, Tmem69, Tmem81, Tmem86a, Tmem87b, Tmem9, Tmem9b, Tmlhe, Tmod3, Tmod4, Tmpo, Tmub1, Tmub2, Tmx1, Tmx2, Tmx3, Tnc, Tnfaip1, Tnfaip2, Tnfaip3, Tnfrsf12a, Tnfrsf1a, Tnfrsf1b, Tnfsf12, Tnfsf9, Tnip1, Tnip2, Cnot12, Tnks2, Tnni3, Tnnt1, Tnpo3, Tnrc6a, Tnrc6b, Tnxa-ps1, Tob1, Tob2, Tom1, Tomm20, Tomm22, Tomm5, Tomm6, Tomm7, Tomm70, Top1mt, Top3b, Topbp1, Tor1aip1, Tor3a, Tor4a, Tp53i11, Tp53inp1, Tp53rkb, Tpbg, Tpbgl, Tpd52, Tpd52l2, Tpm1, Tpm4, Tpp1, Tpp2, Tppp3, Tpra1, Tprg1l, Tpt1, Tpx2, Tra2a, Trabd, Traf3, Traf3ip2, Traf6, Traf7, Trafd1, Trak2, Trap1, Trappc11, Trappc13, Trappc14, Trappc3, Trappc4, Trappc5, Trappc6b, Trappc8, Treml2, Trex1, Triap1, Trib3, Trim11, Trim25, Trim26, Trim31, Trim41, Trim46, Trim47, Trim5, Trim62, Trim72, Triobp, Trip10, Trip11, Trip4, Trip6, Trir, Trmt10b, Trmt10c, Trmt11, Trmt112, Trmt13, Trmt2a, Trmt5, Trmt6, Trmt61a, Trnau1ap, Trpc2, Trpm7, Trub2, Tsc22d1, Tsc22d2, Tsc22d4, Tsen15, Tsen34, Tsen54, Tsku, Tsn, Tsnax, Tspan15, Tspan3, Tspan31, Tspan4 (PMID 25181051)
- Tspan5, Tspan6, Tspo2, Tspyl1, Tspyl2, Tsr2, Tsr3, Tssc4, Tstd2, Ttc12, Ttc27, Ttc33, Emc2, Ttc39b, Ttc39c, Ttc4, Ttc5, Ttc9c, Ttf1, Tti2, Ttl, Tubb3, Tubg1, Tubgcp2, Tubgcp3, Tufm, Tusc1, Tusc2, Tusc2l1, Tusc3, Tut1, Tut4, Twf1, Twist1, Twnk, Txk, Txn2, Txndc12, Txndc15, Txndc17, Txndc9, Txnip, Txnl1, Txnl4a, Txnl4b, Tymp, Tyw1, Tyw5, U2af1, U2af1l4, U2surp, U2surp-ps1, Uap1l1, Uba2, Uba3, Uba5, Uba52, Ubald2, Ubap2, Ubb, Ubc, Ube2a, Ube2b, Ube2d1, Ube2d2, Ube2d3, Ube2f, Ube2g1, Ube2g2, Ube2i, Ube2j2, Ube2k, Ube2r2, Ube2s, Ube2z, Ube3a, Ube3b, Ube4a, Ubfd1, Ubl5, Ublcp1, Ubn1, Ubox5, Ubp1, Ubqln1, Ubqln4, Ubr1, Ubr2, Ubr3, Ubr4, Ubr5, Ubr7, Ubxn1, Ubxn2a, Ubxn4, Uchl1, Uchl3, Uchl5, Uck2, Ucn3, Ufc1, Ufd1, Ufl1, Ufm1, Ufsp2, Ugcg, Ugdh, Ugp2, Uhrf2, Uimc1, Ulk1, Unc45a, Unc50, Unc5cl, Ung, Upf1, Upf3a, Upf3b, Upk1a, Upp1, Uqcc1, Uqcc2, Uqcc3, Uqcc5, Uqcr10, Uqcrb, Uqcrc1, Uqcrc2, Uqcrfs1, UQCRHL, Urb1, Urgcp, Uri1, Usb1, Usf1, Uso1, Usp1, Usp10, Usp14, Usp16, Usp18, Usp19, Usp3, Usp30, Usp33, Usp36, Usp45, Usp46, Usp47, Usp54, Usp8 (PMID 25181051)
- Uspl1, Utp14a, Utp18, Utp23, Utp25, Utp4, Utp6, Vamp2, Vamp3, Vamp5, Vamp7, Vangl1, Vapa, Vars1, Vasn, Vcan, Vcf1, Vcp, Vcpip1, Vdac1, Vdac3, Vegfc, Vezf1, Vgll4, Vhl, Vipas39, Vkorc1, Vkorc1l1, VMN1R1, VMN2R105, Vom2r45, Vmp1, Vom1r55, Vps11, Vps18, Vps26b, Vps28, Vps29, Vps33b, Vps35l, Vps36, Vps37a, Vps37b, Vps37c, Vps37d, Vps39, Vps4b, Vps50, Vps52, Vps53, Vps54, Vps9d1, Vstm2a, Vstm4, Vta1, Vwa1, Vwde, Wac, WASHC2A, Washc3, Wasl, Wbp11, Wbp1l, Wbp4, Wdfy1, Wdr11, Wdr12, Wdr24, Wdr26, Wdr3, Wdr33, Wdr36, Wdr37, Wdr43, Wdr45b, Wdr46, Wdr48, Wdr5, Wdr53, Wdr55, Wdr70, Wdr73, Wdr74, Wdr75, Wdr77, Wdr83, Wdr83os, Wdsub1, Wfdc11, Wfdc21, Wfikkn1, Whr1, Wipf1, Wipi1, Wnt4, Wrnip1, Wsb1, Wsb2, Wt1, Wtap, Wtip, Wwc3, Wwp1, Xaf1, Xbp1, Xpa, Xpo1, Xpot, Xrcc1, Xrcc5, Xrcc6, Xrn2, Xylb, Xylt2, Ybx1, Ybx3, Yif1a, Yipf1, Yipf4, Yipf6, Ypel5, Yrdc, Ythdc1, Ythdc2, Ythdf1, Ythdf2, Ywhae, Ywhag, Ywhah, Ywhaz, Zap70, Zbbx, Zbed3, Zbtb17, Zbtb21, Zbtb26, Zbtb43, Zbtb49, Zbtb5, Zbtb7b, Zbtb7c, Zbtb8os, Zc3h10, Zc3h12a, Zc3h12c, Zc3h15, Zc3h4, Zc3h6, Zc3h7a, Zc3h8 (PMID 25181051)
- Zc3hc1, Zcchc17, Zcchc7, Zcchc9, Zcwpw1, Zdhhc1, Zdhhc14, Zdhhc16, Zdhhc2, Zdhhc6, Zfand2a, Zfand2b, Zfand5, Zfand6, Zfc3h1, Zfp112, Zfp326, Zfp36, Zfp386, Zfp472, Zfp53, Zfp639, Zfp64, Zfp758, Zfp772, Zfp868, Zfp870, Zfp874b, Zfp879, Zfp91, Zfp94, Zfp955a, Zfpm1, Zfr, Zftraf1, Zfyve16, Zfyve21, Zfyve27, Zgpat, Zkscan3, Zkscan5, Zmat5, Zmym1, Zmym6, Zmynd19, Zmynd8, ZNF131, Zfp142, Zfp143, Zfp148, ZNF180, ZNF207, Zfp422, ZNF227, Zfp24, ZNF263, ZNF276, ZNF280C, ZNF281, Zfp282, Zfp292, ZNF318, ZNF32, ZNF330, Zfp335, ZNF35, Zfp354a, ZNF358, Zfp367, Zfp410, Zfp503, Zfp511, Zfp524, ZNF566, Znf568l-ps1, Zfp579, Zfp592, Zfp593, Zfp622, Zfp629, Zfp668, Zfp688, Zfp689, Zfp706, Zfp523, Zfp770, Zfp777, ZNF799, Zfp830, Znf846, Znfx1, Znhit3, Znrd2, Znrf2, Zp3, Zranb2, Zrsr2-ps1, Zscan21, Zswim4, Zswim7, Zswim8, Zup1, Zw10, Zwint, Zxdb, Zyx (PMID 25181051)
- 9530082P21Rikl, A2m, Aadat, Aagab, Aar2, Aatf, Aatk, Abcd2, Abcg3l1, Abcg5, Abhd13, Acat1, Acin1, Ackr1, Acot1, Acox2, Acsf3, Acvr1b, Adamts20, Adamts9, Adck1, Adcyap1, Adcyap1r1, Add2, Adgrb2, Adgrg6, Adra2a, Aff1, Afg2a, Afg3l1, Agbl4, Agbl5, Agrn, Ahdc1, Aipl1, Ak8, Akap9, Akr1b10, Akr1c13, Akr7a2, Akt1s1, Alad, Aldh18a1, Aldh1l2, Alg2, Alkbh1, Alkbh4, Alox5, Alpk3, Ambp, Amhr2, Amigo1, Amigo2, Ampd1, Ank2, Ankfy1, Ankle2, Ankrd1, Ankrd12, Ankrd13c, Ankrd16, Ankrd23, Anxa3, Aoah, Aox2, Aox4, Ap3s2, Apmap, Aqp1, Aqp3, Arap3, Arfgap2, Arfgef1, Arhgap11a, Arhgap20, Arhgap35, Arhgef19, Arhgef4, Arih2, Ark2c, Ark2n, Arl10, Arl8a, Armc7, Arrdc2, Arsi, Asic1, Atcay, Atf6, Atf7ip, Atmin, Atp1a4, Atp2a1, Atp7a, Atraid, Atrip, B3galnt1, B4galnt3, B4galt1, Baat, Bag5, Bap1, Batf, Bccip, Bcl2l10, Bcl7c, Bco1, Bend5, Bfar, Bfsp2, Bin2, Blm, Bloc1s5, Bltp3a, Bmp2k, Bnip2, Borcs5, Borcs8, Bpifa1, Brap, Brd1, Brd3, Brdt, Brinp1, Brpf3, Brsk1, Brwd1, Bsn, Btaf1, Bud13, C11h21orf91, C11h3orf70, C17h7orf25, C1h11orf58, C1h11orf98, C1h19orf47, C1qb, C1qbp, C2h5orf22, C4bpa, C5h1orf210, C5h1orf87, Cables1, Cabp1, Cacna2d4, Cacul1, Cadm4, Camsap1, Caps2, Ca7 (PMID 30816183)
- Carf, Cars1, Casc3, Casp2, Castor2, Cbfa2t2, Cbln3, Cbln4, Cbs, Ccdc43, Ccdc51, Ccdc77, Ccdc88a, Ccdc88c, Ccdc89, Ccdc92, Cckar, Ccn5, Ccnb2, Ccnj, Ccr5, Cct5, Cct6a, Cd200r1, Cd22, Cd40, Cd86, Cdc25a, Cdc27, Cdc42ep3, Cdc42ep4, Cdc7, Cdh4, Cdh6, Cdh8, Cdhr2, Cdk5, Cdkn2aip, Cdv3, Ceacam4, Cebpe, Cela1, Celf3, Cenpw, Cep104, Cep112, Cep135, Cep290, Cep57, Cep76, Cep97, Ces5a, Cfap54, Cfl1, Chd4, Chd8, Chdh, Chmp4b, Chn2, Chpf, Chrdl1, Chrdl2, Chrna2, Chrnb1, Chsy1, Clcn1, Cldn12, Cldn2, Clec1b, Clec4a, Clhc1, Clic6, Clock, Clstn1, Clstn2, Cmtr1, Cnga1, Cnnm3, Cnot6, Cnot7, Cnst, Cntn2, Cntn5, Coa7, Cobll1, Cog2, Cog3, Coil, Col2a1, Col8a2, Col9a1, Commd2, Commd8, Coq10a, Coq3, Cpa6, Cpeb1, Cracdl, Crcp, Crebbp, Crmp1, Cry2, Crybb3, Crygd, Csde1, Csnk1d, Csnk1e, Csnk2a1, Csrp2, Cst6, Ctdp1, Ctdspl2, Ctu1, Cul3, Cul4b, Cux2, Cwc22, Cxcr5, Cxhxorf38, Cyp27b1, Cyp2c23, Cyp2d1, Cyp2d2, Cyth1, Cyth4, Cytip, Dab1, Dapk2, Dbh, Dbil5, Dbn1, Dbp, Dcaf10, Dchs1, Dcun1d3, Ddhd2, Ddi2, Ddx27, Ddx28, Ddx31, Ddx55, Ddx6, Def6, Def8, Dennd2a, Dennd2c, Dffa, Dffb, Dgkd, Dhrs9 (PMID 30816183)
- Dhx37, Dido1, Dip2b, Dipk1a, Dipk1c, Dkk3, Dlg5, Dlgap3, Dlk1, Dmd, Dmrtc1a, Dnaaf11, Dnajb1, Dnajc11, Dnajc28, Dnajc30, Dnajc7, Dnmbp, Dok3, Dok5, Dpep2, Dpep3, Dph2, Dpp8, Dpt, Dpy19l1, Dpysl3, Dpysl5, Dtx1, Dus3l, Dusp12, Dusp23, Dusp4, Dusp7, Dync1i1, Dync1li1, Dyrk1a, Dzip1l, E2f4, Ebf3, Eepd1, Efcab6, Efnb1, Eid1, Eif2s2, Eif4ebp2, Elapor2, Elavl2, Elavl3, Elovl7, Eml1, Eml3, Eml4, Emp2, Emx1, Enox1, Ensa, Epc2, Epha4, Epor, Epsti1, Eri3, Espnl, Exo1, Exoc5, Exog, F2rl1, Faap24, Fabp5, Fadd, Siral1, Fam124a, Fam13a, Fam161b, Fam167a, Fam168b, Fam171a2, Fam171b, Fam184a, Mims1, Fam217a, Fam217b, Fam220a, Fam53c, Fam76b, Sack1h, Fam89b, Fam8a1, Fam98b-ps1, Fancg, Fat1, Fat4, Fbxl18l1, Fbxo21, Fbxo24, Fbxo28, Fbxo42, Fbxo46, Fbxo9, Fez1, Fez2, Fezf2, Fgfr3, Fhl4, Fibin, Fign, Fis1, Fjx1, Fnbp1l, Foxn3, Foxp3, Foxred2, Frem3, Frg1, Frmd4a, Frmd4b, Fry, Fstl4, Fut2, Fut7, C1h19orf48, Fyb1, Gabpb1l, Gabra3, Gabra4, Gabrr1, Gadd45gip1, Gap43, Gar1, Garem1, Garin5a, Garnl3, Gars1, Drc4, Gatad2b, Gcg, Gchfr, Gcn1, Gdap2, Gdf10, Gdpgp1, Gemin4, Gfod2, Gimap6, Gipr, Gjb5, Gjc1, Glyr1, Gmeb1, Gmpr (PMID 30816183)
- Gnb1l, Gng10, Golm2, Gon4l, Gp1ba, Gpam, Gpatch4, Gpbp1, Gpc4, Gpm6a, Gpn1, Gpr101, Gpr151, Gpr156, Gpr160, Gpr173, Gpr27, Gpr63, Gpr85, Gprasp1, Gprin1, Gpsm1, Gpsm2, Gpx3, Gramd1c, Grik2, Gsdme, Gsx1, Gtf3a, Gtf3c4, Guca1b, Gucy1b2, Gzf1, H1f10, H1f2, Haus3, Hcfc2, Hcst, Hdac2, Hddc2, Hdx, Helq, Hes2, Heyl, Higd2a, Hinfp, Hint1, Hivep1, Hmcn1, Hmg20a, Hmga1, Hmgcl, Hmgxb3, Hnrnpdl, Hnrnpll, Hrh1, Hrh2, Hs3st5, Hs6st2, Hs6st3, Hsd17b1, Hspg2, Ibsp, Ibtk, Ice2, Ifitm1, Ift70a1, Igbp1, Igfals, Igfbp1, Igfbpl1, Igsf3, Ihh, Ikzf2, Ikzf4, Il12rb2, Il13ra1, Il27ra, Incenp, Ing2, Ing3, Inpp4b, Inpp5k, Insm1, Insyn2b, Ints12, Ints6, Ip6k2, Ippk, Iqch, Iqub, Irf2bp1, Itfg1, Itgb3, Itpkc, Jakmip2, Jmjd6, Jund, Kansl3, Kat14, Kat6a, Katna1, Kcnab3, Kcnb1, Kcne2, Kcne3, Kcne4, Kcng3, Kcnj14, Kcnj2, Kcnj3, Kcnj5, Kcnk9, Kctd15, Kctd20, Kctd21, Kctd3, Kctd5, Kdm5d, Khk, Kif18a, Kif21b, Kif26a, Kif3b, Kl, Klhdc10, Klhl20, Klhl28, Klhl31, Kmt2d, Kmt2e, Kmt5b, Krt28, Krt42, Lactb, Lad1, Lamp3, Lamtor3, Larp1bl, Lats1, Lbh, Ldb1, Lemd3, Lgr5, Lif, Lin7a, Lin9, Lingo1, Lingo2, Lmnb2 (PMID 30816183)
- Lmx1a, Loxl4, Lpcat1, Lpin2, Lpp, Lrfn1, Lrig2, Lrig3, Lrp3, Lrrc14, Lrrc26, Lrrc28, Lrrc3b, Lrrc55, Lrrc73, Lrriq1, Lrrn2, Lrrtm1, Lvrn, Ly6g5b, Ly6g6d, Ly6h, Ly6i, Ly86, Lyc2, Lypd6, Lypd6b, Lztfl1, Lzts1, Lzts3, Mafb, Mak16, Man1b1, Map1s, Map2k5, Map2k7, Map3k10, Map9, Mapk10, Mapre1, Mapt, Marchf9, Matr3, Maz, Mbd5, Mblac1, Mboat2, Mcf2, Mcl1, Mcm7, Mcm8, Mdk, Mdm2, Med13, Med13l, Med22, Med7, Melk, Mettl25, Mettl27, Mfrp, Mfsd6l, Micu2, Midn, Mindy4, Mios, Mis12, Mkrn2, Mkx, Mllt3, Mmadhc, Mn1, Mocos, Mospd1, Mpeg1, Mphosph9, Mpped1, Mrpl23, Mrpl43, Mrps17, Mrps30, Mtbp, Mtf2, Mtfr1, Mthfd2, Mthfd2l, Mtmr2, Mtmr3, Mtmr4, Mtrr, Mutyh, Mxd1, Mxd3, Mxi1, Mycl, Myh1, Myh6, Mylk3, Myoc, Myt1l, N4bp2l1, N4bp3, Naa25, Naf1, Nalf2, Nanos3, Napepld, Nbea, Ncam1, Ncdn, Nck2, Ncor1, Ndufa7, Nectin4, Nedd1, Nek9, Nell2, Net1, Neurl2, Neurod6, Nexmif, Nexn, Nfatc1, Nfatc2ip, Nfe2l3, Nfix, Ngb, Ngp, Nhlrc2, Nicol1, Nim1k, Nipsnap3b, Nkapd1, Nme3, Nme6, Nmur2, Noc2l, Noc3l, Nol6, Nolc1, Npb, Npdc1, Npw, Npy5r, Nr1d2, Nr1h4, Nr2f2, Nr4a2, Nr5a2, Nrde2 (PMID 30816183)
- Nrep, Nrip1, Nrxn2, Nsg1, Nsl1, Nt5c1a, Ntaq1, Ntm, Ntrk1, Nts, Ntsr1, Nuak1, Nub1, Nubp2, Nudt16, Nudt19, Nuf2, Nup42, Nup54, Nvl, Nxnl1, Nxpe3, Nxpe4, Nyap1, Nynrin, Oaf, Oas3, Oaz3, Obi1, Odc1, Ogfrl1, Olfm3, Opa1, Opn3, Or7e171, Or7h7b, Orai2, Orc6, Ormdl3, Osbp, Osbpl11, Osbpl3, Osbpl6, Osbpl8, Osgepl1, Osmr, Otc, Otos, Otp, Otud7b, Ovol3, P2rx2, P2ry14, P2ry2, P2ry4, Pabpn1l, Pacc1, Padi3, Padi4, Pafah1b1, Palld, Palm, Pals2, Pam, Papss2, Paqr5, Patl1, Pax6, Pbx4, Pcdha3, Pcdhb20, Pcdhga1, Pcdhga10, Pcdhga11, Pcdhga12, Pcdhga3, Pcdhga5, Pcdhgb7, Pcdhgc5, Pcf11, Pcmtd1, Pcnx1, Pcp4, Pcyt1a, Pdap1, Pdss2, Pdxk, Pdzd4, Pdzk1, Pdzrn4, Peli2, Pemt, Penk, Per1, Pgap3, Pggt1b, Phc1, Phc3, Phf14, Phgdh, Phospho2, Phtf2, Pias1, Pigo, Pim1, Pimreg, Pin1, Pip4k2b, Pip5k1a, Pira2, Pirb, Pitpnm2, Pkd1, Pkdrej, Pkhd1l1, Pkia, Pkn3, Pknox1, Pla2g2d, Pla2g4e, Pla2r1, Plaur, Plekhh1, Plppr5, Plscr1, Pmepa1, Podxl, Podxl2, Pof1b, Polb, Poldip3, Polr3b, Pou2f3, Pou3f2, Pp2d1, Ppip5k2, Ppp1r12b, Ppp1r16b, Ppp1r21, Ppp4r3a, Ppp4r3b, Prag1, Prdm10, Prdm15, Prdm4, Prdm9, Prdx2, Prg2, Prickle1, Prickle2 (PMID 30816183)
- Prima1, Prkar2b, Prmt6, Prmt7, Prok2, Prokr1, Prpf40a, Prr18, Prr30, Prr7, Prrc2c, Prrt2, Prss56, Psat1, Psmb4, Psors1c2, Ptcd1, Ptcd2, Ptchd1, Ptdss1, Pth2r, Ptma, Ptpn20, Ptpn4, Ptprcap, Ptprq, Ptprs, Ptrhd1, Pum1, Pus10, Pus3, Pwp2, Pygo1, Qdpr, Qrfpr, Qsox2, Rab11fip4, Rab11fip5, Rab22a, Rab27a, Rab38, Rab5c, Rad23a, Rai1, Rai2, Ranbp17, Ranbp2, Rangap1, Rasef, Rbfox1, Rbm15, Rbm20, Rbm27, Rbm33, Rbm47, Rbmx, Rcc2, Rchy1, Rcor2, Rd3l, Reln, Rexo1, Rfc4, Rfx7, Rfxap, Rgma, Rgs16, Rgs2, Rgs3, Rgs6, Rhbdl3, Rhobtb3, Rhou, Rhoxf2b, Rilp, Rims4, Riok3, Rlf, Rnase12, Rnd2, Rnf144a, Rnf151, Rnf168, Rnf169, Rnf182, Rnf2, Rnf34, Rnf4, Rnf41, Robo2, Rpap1, Rpe65, Rpia, Rpl28, Rpl6, Rprd1b, Rprd2, Rprm, Rprml, Rps12l4, Rps16, Rpusd2, Rrh, Rrp1, Rsbn1l, RT1-Ba, RT1-M5, RT1-T24-4, Rundc1, Runx2, Rybp, Ryk, S100a9, Sall3, Samd11, Samd14, Samd5, Samhd1, Sap30bp, Sars2, Sart3, Sass6, Sbk1, Sbsn, Scaf4, Scg5, Schip1, Scml4, Scn11a, Scube1, Sdc3, Sde2, Sdk1, Sds, Sec1, Sec14l4, Sele, Sema3f, Sema4c, Sema6b, Sema7a, Senp1, Senp5-ps1, Sesn1, Sesn2, Set, Setbp1, Setd2, Setdb2, Sez6 (PMID 30816183)
- Sh2b2, Sh2d4b, Sh3bp1, Sh3bp2, Sh3bp5, Sh3rf3, Shmt1, Si, Siah1, Siah3, Sin3b, Sirt1, Ska1, Sla, Sla2, Slamf9, Slc12a2, Slc12a8, Slc16a14, Slc25a21, Slc25a40, Slc25a44, Slc25a51, Slc29a4, Slc30a4, Slc35b3, Slc39a4, Slc39a9, Slc45a2, Slc45a3, Slc4a8, Slc6a6, Slc7a5, Slc8a3, Slco5a1, Slitrk2, Slitrk3, Slitrk4, Slitrk6, Slx4ip, Smad4, Smad5, Smg1, Smg5, Smg5l1, Smox, Smug1, Smurf2, Snrpb, Snrpb2, Snx15, Sobp, Socs6, Socs7, Sox11, Sox12, Sox18, Sox4, Sp3, Sp4, Sp8, Spag9, Spast, Spata13, Spata2, Spata24, Spdef, Spen, Spin2a, Spmap2, Spmip8, Spns2, Spock1, Sppl3, Spring1, Spry2, Spsb1, Spta1, Sptan1, Srd5a2, Srgap3, Srrm4, Srsf1, Srsf6, St3gal5, St7, St8sia1, Stbd1, Steap4, Stimate, Stmn2, Stmn3, Stx2, Stx3, Stx6, Sult1c2, Sult2b1, Suv39h1, Sv2a, Svop, Synrg, Syt4, Syt6, T2, Tada2b, Taf3, Taf5, Taf5l1, Tal2, Taldo1, Taok3, Tapt1, Tasl, Tasor2, Tbc1d10a, Tbc1d10c, Tbc1d14, Tbc1d25, Tbc1d2b, Tbc1d30, Tbc1d8, Tbcd, Tbcel, Tbk1, Tbl1x, Tbr1, Tbrg4, Tbx2, Tbxa2r, Tc2n, Tceanc, Tcf12, Tcf20, Drc5, Tedc1, Tedc2, Tef, Tenm2, Tenm3, Terf2, Terf2ip, Tex26, Tfap2d, Tfb1m, Tff3, Tgif2, Tgs1, Thap6, Thsd4, Thumpd1 (PMID 30816183)
- Timp1, Tk1, Tlcd3a, Tlk1, Tlr5, Tlr9, Tm6sf1, Tmcc1, Tmem106c, Tmem131, Tmem132a, Tmem132d, Tmem144, Tmem151b, Tmem158, Tmem184b, Tmem185a, Vma12, Tmem200a, Tmem202, Tmem204, Tmem223, Tmem263, Tmem273, Tmem43, Tmem59, Tmem71, Tmem72, Tmem87a, Tmem8b, Tmprss9, Tmsb4x, Tmtc3, Tnfaip8l1, Tnfrsf19, Tnfsf4, Tnik, Tnnt3, Tom1l1, Top3a, Tor1a, Tor1aip2, Tp53bp2, Tpm3, Tpr, Tpst1, Traf4, Traip, Trank1, Trappc10, Trh, Trim13, Trim28, Trim29, Trim32, Trim33, Trim45, Trim55, Trim8, Trio, Trip12, Trip13, Trit1, Trmt9b, Trpv4, Tsc1, Tshz3, Ttc21a, Ttc28, Ttc3, Ttc9b, Ttll11, Ttr, Ttyh3, Tubb4a, Tvp23a, Txnrd1, Ubac1, Ubap1, Ube2e1, Ube2e3, Ube2h, Ube2l3, Ube2ql1, Ube2v1, Ube3d, Ubtf, Ubxn7, Uckl1, Ugt8, Unk, Uqcc4, Urah, Urb2, Ush1g, Ushbp1, Usp11, Usp22, Usp24, Usp27x, Usp38, Usp4, Usp42, Utp15, Vash2, Vav1, Vav3, Vbp1, Vcpkmt, Vdr, Veph1, Vil1, Vit, Vom2r31, Vps13c, Vps33a, Vps4a, Vstm5, Vsx2, Washc4, Wdcp, Wdr13, Wdr20, Wdr41, Wdr6, Wdr91, Wnt1, Wnt8b, Xk, Xkrx, Xpnpep2, Xpo6, Yeats2, Yipf5, Yju2, Yju2b, Ykt6, Yme1l1, Ypel3, Ythdf3, Zbed4, Chchd2l2, Zbtb10, Zbtb11, Zbtb2, Zbtb33, Zbtb34, Zbtb37, Zc3h13, Zc3h14 (PMID 30816183)
- Zc3h18, Zcwpw2, Zdhhc13, Zdhhc22, Zdhhc3, Zdhhc9, Zfp1, Zfp105, Zfp133, Zfp142, Zfp148, Zfp157, Zfp174, Zfp202, Zfp207, Zfp212, Zfp248, Zfp251, Zfp263, Zfp266, Zfp267, Zfp282, Zfp286a, Zfp287, Zfp292, Zfp316, Zfp317, Zfp330, Zfp354a, Zfp358, Zfp394, Zfp407, Zfp426, Zfp46, Zfp518b, Zfp560, Zfp566, Zfp579, Zfp58, Zfp592, Zfp598, Zfp609, Zfp617, Zfp618, Zfp623, Zfp629, Zfp641, Zfp646, Zfp68, Zfp707, Zfp74, Zfp771, Zfp777, Zfp819, Zfp84, Zfp865, Zfp93, Zfp956, Zfpl, Zfyve1, Zfyve26, Zhx2, Zmat2, Zmiz2, Zmym3, Zmynd15, Znf235, Znf48, Znf740, Znhit6 (PMID 30816183)
- Prxl2c, Aarsd1, Abca8, Abcb4, Abcb7, Abcc8, Abcg2, Abcg3, Acot2, Actr1a, Actr3b, Ada, Adam10, Adam12, Adamts7, Adgre1, Adgrg2, Adm2, Afm, Afp, Agxt, Aif1, AIM1, Akr1b7, Akr1c1, Akr1c12, Akr1c14, Akr1c3, Akr1c8, Alcam, Alox15, Als2, Alyref, Amd1, Amotl1, Amy1, Anapc15, Angptl3, Angptl8, Ank1, Ankh, Ankrd26, Anln, Anlnl1, Anp32b, Anxa13, Ap2s1, Apoc3, Apold1, Appl2, Arhgap29, Arl4d, Arrb1, Asb2, Asb7, Aspm, Ints13, Atad2, Atl3, Atosb, Atp13a3, Atp5f1e, Atp6v0b, Atp7b, Atp8b1, Atr, Atrn, Axin2, Bag4, Baiap2l1, Bard1, Bckdk, Bcl2l13, Bdp1, Bend3, Bmi1, Bmp5, Bmp7, Bpifa6, Brcc3, Btnl10, Bub1, Bud31, Bysl, C18h18orf32, C5, C5h1orf122, C5h1orf174, C7, C9h6orf141, Ca1, Cabp2, Cacnb2, Cadm1, Cadps2, Cald1, Calm2, Calml5, Caprin2, Ca2, Ca8, Cav2, Cbx4, Ccdc146, Ccdc50, Ccdc80, Ccl6, Ccn2, Ccnb1, Ccnd2, Cd14, Cd180, Cd38, Cd52, Cd5l, Cdc14b, Cdcp2, Cdh11, Cdipt, Cdk14, Cdk2ap1, Cdkn3, Cela2a, Cenpa, Cenpc, Cenpe, Cenpf, Cenpi, Cenpm, Cenpu, Cep55, Ces1c, Ces2h, Ces4a, Cesl1, Cfap95, Cfhr1, Chac1, Chchd1, Chm, Chst13, Ciita, Cip2a, Ckap2, Ckap2l, Ckap4, Clcn5, Cldn1, Cldn14, Cln8 (PMID 32145629)
- Cmc2, Nat8f1, Cnpy4, Cntrl, Coa4, Col14a1, Col15a1, Coq5, Cox8b, Cpa1, Cpb1, Cped1, Cpn2, Cpq, Crct1, Creg1, Crip2, Crot, Crp, Csad, Cxcl9, Cxxc5, Cyfip2, Cyp2c11, Cyp2c12, Cyp2c13, Cyp2c22, Cyp2d5, Cyp39a1, Cyp4a2, Cyp4f1, Ccn1, Czib, Dag1, Dao, Dcaf6, Dck, Dcun1d4, Ddx11, Ddx39a, Dennd4a, Deptor, Dexi, Dhfr, Diaph2, Dipk2a, Dlg1, Dlgap5, Dll1, Dmbt1, Dmtn, Dmxl1, Dnajc13, Dnajc22, Dock10, Donson, Dpp4, Dram1, Drosha, Dsn1, Dtl, Dusp16, Dut, Dyrk1b, Dyrk3, E2f2, Ect2, Efemp2, Ehbp1l1, Eif1a, Elapor1, Elovl5, Emb, Adgre4, Endod1, Eno1-ps6, Enpp2, Entpd8, Epb42, Ephb6, Epo, Ercc6l, Erf, Ero1a, Erp29, Etnk2, Eva1a, Exosc6, Extl1, F7, Fabp3, Fahd2a, Eeig2, Fam110d, Fam114a1, Hycc1, Fam174c, Gask1b, Mims2, Shld2, Tent5a, Tent5c, Cyria, Dipk1a, Dipk1c, Sack1d, Fanci, Fbln5, Fbxo5, Fech, Fgf21, Fggy, Fignl1, Fmo1, Fn3k, Fndc10, Fndc4, Fnip1, Foxa3, Foxn2, Frrs1, Fsip1, Fut1, Fzd8, G2e3, Galnt7, Gas2l3, Gbp2, Gckr, Gclm, Gdf2, Gem, Gen1, Gfi1b, Gfpt1, Gins2, Gins4, Gjb2, Gk, Glce, Glrx5, Gltpd2, Gmnn, Gmppa, Gna13, Gngt2, Gnl3l, Gnptab, Gpd2, Gpr4 (PMID 32145629)
- Gpx7, Gramd4, Grap2, Grb14, Gria3, Gsta2, Gsta4, Gtf2i, Gtse1, H2az1, H2bc12, H4c8, Hacd2, Hao1, Hao2, Haus6, Hbq1, Hck, Hdhd3, Hemgn, Hgf, Hk1, Hk3, Hmbs, Hmgb2, Hmgb2l1, Jpt1, Hnf4g, Hrob, Hsd17b12, Hsd17b2, Hsd17b6, Hspb2, Hspb3, Hsph1, Icam4, Icoslg, Id2, Ide, Ifi44l, Ifit1bl, Ifit2, Igfbp7, Ikzf5, Il1rap, Inhbc, Inhbe, Ins2, Ints10, Ints7, Ipo5, Ipo9, Iqgap3, Irf2, Isca1, Itga6, Itga9, Itgal, Jade1, Jade3, Jrkl, Kcnn4, Kel, Kif11, Kif12, Kif14, Kif15, Kif18b, Kif20a, Kif20b, Kif23, Kif2c, Kif4a, Kif5b, Klf1, Klf13, Klrg1, Knl1, Knstrn, Krt1, Krt14, Krt15, Krt4, Krt79, Kynu, Lamb3, Lamc2, Larp1, Larp4, Lbr, Lclat1, Ldb3, Lgals1, Loxl1, Lrrc17, Lrrc39, Lsm4, Lsm8, Lst1, Ltn1, Ly75, Lynx1, Mad1l1, Mad2l1, Mal2, Man1a1, Map2k3, Map3k13, Map3k15, Mastl, Mbd3, Mbl1, Mbl2, Mbnl1, Mcu, Me2, Me3, Mecr, Metrn, Mfap5, Mgat4b, Mgme1, Mgp, Mib2, Micos10, Mis18a, Mis18bp1, Mki67, Mkrn1, Mmp11, Mmp15, Mmp23, Mogat2, Mpdz, Mrpl48, Mrpl49, Mrpl55, Mrps11, Mrps12, Mrps21, Mrps6, Ms4a6a, Msra, Mthfd1l, Mtmr12, Mtr, Mtss1, Mybl2, Cops9, Myh8 (PMID 32145629)
- Myl3, Myl9, Mylk2, Myo10, Myo9a, Naa20, Nabp1, Nasp, Ncapd3, Ncapg, Ncapg2, Nceh1, Ncf4, Ncmap, Ncoa4, Ndc1, Ndst1, Nek2, Nenf, Neurl3, Nfe2, Nfib, Nhej1, Nlrc5, Nlrp12, Nmral1, Nos1ap, Notum, Nphp1, Nr1i3, Nr2f6, Nrp1, Nsd2l1, Ntf3, Nup160, Nup205, Nup35, Nupr1, Ocln, Olr59, Or9s13, Orc1, Otub2, Oxct1, P2rx7, Palmd, Pank3-ps1, Tent2, Paqr9, Pard3, Pard3b, Parp12, Parpbp, Pbsn, Pcbd1, Pcbp4, Pck2, Pcolce2, Pcsk6, Pctp, Pds5a, Pfas, Pgp, Phka2, Phkb, Phlda3, Phospho1, Pi4k2b, Picalm, Pign, Pigu, Pih1d1, Pik3ap1, Pklr, Pla2g12b, Plac9, Plcb1, Plek, Plek2, Plekha2, Pls1, Pmf1, Pnliprp1, Pofut1, Pola1, Pola2, Pole2, Pop7, Popdc2, Ppib, Ppil3, Ppm1g, Ppp1r26, Ppp2r5b, Prdx3, Primpol, Cavin3, Prkd3, Prlr, Prmt3, Prpsap1, Prr11, Prr16, Prss1, Prss3, Prxl2b, Psip1, Ptgfr, Ptn, Ptpa, Pts, Nectin3, Rab29, Rad18, Rad51c, Ramp1, Ranbp1l1, Rapgef1, Raph1, Rarres1, Rasa1, Rasal1, Rassf1, Rassf8, Rbl1, Rbm38, Rc3h2, Rcn3, Rdh11, Rdh5, Reep4, Reep5, Reg4, Rfc3, Rgcc, RGD1559600, Rgs5, Rhag, Rhd, Rig1, Ripk4, Rmdn2, Rnf141, Rnf144b, Rpa1, Rpa3, Rpl10a, Rpl10l, Rps2-ps10, Rrp15 (PMID 32145629)

Compound: bisphenol A (MeSH C006780)
